MNXR130258: butyrate--acetoacetate CoA-transferase

Reaction: propanoate + acetoacetyl-CoA = propanoyl-CoA + acetoacetate
Mass and charge balanced.
Compounds:
- propanoate (MNXM1094052; chebi:17272), C3H5O2, charge -1, SMILES CCC(=O)[O-]
- acetoacetyl-CoA (MNXM1103802; chebi:57286), C25H36N7O18P3S, charge -4, SMILES CC(=O)CC(=O)SCCNC(=O)CCNC(=O)[C@H](O)C(C)(C)COP(=O)([O-])OP(=O)([O-])OC[C@H]1O[C@@H](N2C=NC3=C2N=CN=C3N)[C@H](O)[C@@H]1OP(=O)([O-])[O-]
- propanoyl-CoA (MNXM1364266; chebi:57392), C24H36N7O17P3S, charge -4, SMILES CCC(=O)SCCNC(=O)CCNC(=O)[C@H](O)C(C)(C)COP(=O)([O-])OP(=O)([O-])OC[C@H]1O[C@@H](N2C=NC3=C2N=CN=C3N)[C@H](O)[C@@H]1OP(=O)([O-])[O-]
- acetoacetate (MNXM729595; chebi:13705), C4H5O3, charge -1, SMILES CC(=O)CC(=O)[O-]
EC numbers: 2.8.3.9 (butyrate--acetoacetate CoA-transferase)

The same reaction in each source database:
- SABIO-RK 11107: Propanoate + Acetoacetyl-CoA = Propanoyl-CoA + Acetoacetate
